monascin
Rattus norvegicus, Comparative Toxicogenomics Database, MeSH C517880

Monascin results in increased expression of mRNA:
- Nfe2l2 (PMID 23954466)

Interactions in context:
- monascin inhibits the reaction [Pyruvaldehyde results in increased expression of IL1B protein] (PMID 23954466)
- PPARG mutant form inhibits the reaction [monascin inhibits the reaction [Pyruvaldehyde results in increased expression of IL1B protein]] (PMID 23954466)
- 2-chloro-5-nitrobenzanilide inhibits the reaction [monascin results in increased expression of NFE2L2 mRNA] (PMID 23954466)
- PPARG mutant form inhibits the reaction [monascin results in increased expression of NFE2L2 mRNA] (PMID 23954466)
- monascin inhibits the reaction [Pyruvaldehyde results in increased expression of NRF1 mRNA] (PMID 23331247)
- Tretinoin inhibits the reaction [monascin inhibits the reaction [Pyruvaldehyde results in increased expression of NRF1 mRNA]] (PMID 23331247)
- PPARG mutant form inhibits the reaction [monascin inhibits the reaction [Pyruvaldehyde results in decreased uptake of 2-(N-(7-nitrobenz-2-oxa-1,3-diazol-4-yl)amino)-2-deoxyglucose]] (PMID 23954466)
- PPARG mutant form inhibits the reaction [monascin inhibits the reaction [Pyruvaldehyde results in increased expression of TNF protein]] (PMID 23954466)
- PPARG protein results in increased susceptibility to monascin (PMID 23954466)
- monascin inhibits the reaction [Pyruvaldehyde results in increased expression of TNF protein] (PMID 23954466)
